# zinc finger SWIM domain-containing protein 6
KEGG ortholog K25704
Symbol: ZSWIM6

Diseases:
* Acromelic frontonasal dysostosis (H02210)
* Neurodevelopmental disorder with movement abnormalities or hypotonia (H02397)

Functional classification:
* KEGG Orthology (KO) > Brite Hierarchies > Protein families: signaling and cellular processes > Cilium and associated proteins
* Cilium and associated proteins > Other cilia and associated proteins > Stereociliary proteins

Genes in model organisms:
* Homo sapiens (human): ZSWIM6
* Mus musculus (house mouse): Zswim6
* Rattus norvegicus (rat): Zswim6

References:
* Smith JD et al. Exome sequencing identifies a recurrent de novo ZSWIM6 mutation associated with acromelic frontonasal dysostosis. Am J Hum Genet 95:235-40 (2014) doi:10.1016/j.ajhg.2014.07.008
